1,6-anhydro-N-acetylmuramate degradation in Coxiella burnetii (strain CbuK_Q154) (Coxiella burnetii (strain Q154))

Class: Amino-sugar metabolism

Member: Anhydro-N-acetylmuramic acid kinase, gene anmK (CbuK_0366), UniProt B6J4Z9, EC 2.7.1.170
  1,6-anhydro-N-acetyl-beta-muramate + ATP + H2O = N-acetyl-D-muramate 6-phosphate + ADP + H(+) [RHEA:24952]
  Function: Catalyzes the specific phosphorylation of 1,6-anhydro-N-acetylmuramic acid (anhMurNAc) with the simultaneous cleavage of the 1,6-anhydro ring, generating MurNAc-6-P. Is required for the utilization of anhMurNAc either imported from the medium or derived from its own cell wall murein, and thus plays a role in cell wall recycling.
  Evidence for the pathway: by sequence model
